Action and potential therapeutic targets of TGF-Beta-related signaling pathway and its downstream miRNA expression in pulmonary arterial hypertension
Mechanism of action and potential therapeutic targets of TGF-β-related signaling pathway and its downstream miRNA expression in pulmonary arterial hypertension. Yimo Huang, et al. Front Pharmacol. 2025;16(NA). PMC12179876, F1

Mechanism of TGF-β signaling pathway in pulmonary arterial hypertension

Text mining of the figure suggests these Homo sapiens genes: SMAD2, SMAD3, SMAD4, RHOA
